# The Bacterial Microcompartment Shell/Pore-forming Protein-1 (BMC-SP1) Family (TC 1.S.1)

Transporter Classification Database family. Class 1: Channels/Pores; subclass 1.S: .

The Bacterial Microcompartment Shell/Pore-forming Protein-1 (BMC-SP1) Family

Bacterial micro/nano-compartments are protein-based 'organelles' or 'machines' that function in the catalysis of specific reactions or reaction pathways, where the essential enzymes are surrounded by a proteineaceious shell, some of the proteins of which contain pores for the diffusion of certain metabolites but not others (Saier 2013). The shell proteins and their pores have been fairly extensively characterized (Cheng et al. 2008). For example, the PduU shell protein from the 1,2-propanediol-metabolizing organelle in Salmonella typhimurium is a hexameric structure of a 99 aas protein containing a well defiined pore (Crowley et al. 2008) while the EutL shell protein of the ethanolamine ammonia lyase microcompartment in E. coli is a much larger protein of 219 aas that forms a trimer with a hexagonally shpaped tile structure (Sagermann et al. 2009) and the EutB shell protein in the ethanol utilizing microcompartment of Chlostridium kluyveri is also trimeric (Heldt et al. 2009). There appear to be many such substrate-specific organelles in prokaryotes, and many of these have homologous pore-forming shell proteins.

The crystal structures of several carboxysome shell proteins are known. The shell proteins are composed of two domain classes: those with the bacterial microcompartment (BMC; Pfam00936) domain, which oligomerize to form (pseudo)hexamers, and those with the CcmL/EutN (Pfam03319) domain which form pentamers in carboxysomes. These two shell protein types are proposed to be the basis for the carboxysome's icosahedral geometry. The shell proteins are also thought to allow the flux of metabolites across the shell through the presence of the small pore formed by their hexameric/pentameric symmetry axes. In this review, we describe bioinformatic and structural analyses that highlight the important primary, tertiary, and quaternary structural features of these conserved shell subunits. In the future, further understanding of these molecular building blocks may provide the basis for enhancing CO(2) fixation in other organisms or creating novel biological nanostructures.